Reaction class: C1b-C1c:*-C1c:C1b+C6a-C1b+C6a
KEGG reaction class RC00313 (atom-type changes at the reaction centre, the different atoms and the matched atoms)

Substrate-product pairs:
- Succinate / Isocitrate

Reactions:
- Isocitrate <=> Succinate + Glyoxylate (R00479)

Pathways:
- Glyoxylate and dicarboxylate metabolism (rn00630)
- Carbon metabolism (rn01200)

Orthologs:
- isocitrate lyase [EC:4.1.3.1] (K01637)
